Location is the key to function: HMGB1 in sepsis and trauma-induced inflammation
Location is the key to function: HMGB1 in sepsis and trauma-induced inflammation. Meihong Deng, et al. J Leukoc Biol. ;106(1):161-169. PMC6597316, Figure 1:

LPS uptake into hepatocytes triggers HMGB1 mobilization from the nucleus, and active release via a caspase-11/gasdermin D-mediated pathway. Extracellular HMGB1 then facilitates LPS uptake into macrophages, endosomal/lysosomal rupture and release of HMGB1 and LPS into the cell cytosol, inducing caspase-11 and caspase-1 signaling and macrophage pyroptosis.

Candidate Homo sapiens genes, from OCR of the figure and alias matching: TLR4, IRF6, AGER, HMGB1
